COBLL1 (COBL-like 1)
Signalling relations curated in SPIKE. Organism: Homo sapiens.

- Interacts with: PACSIN1 (Y2H) [PMID 20936779]